Gene cluster studied by experiment.
Organism: Ruminiclostridium papyrosolvens
Genome: ACXX02000001.1, 231005-233522
Loci: cpap_3849-3850
Evidence: label-free quantitative proteomics, functional enrichment analysis, enzyme activity assay
PMID: 31338125

Genes in order:

Cpap_3849, 1-1428 (+): CAZyme, GH5_4
Cpap_3850, 1808-2518 (+): hypothetical protein

The entry described above is cellulose degradation locus of Ruminiclostridium papyrosolvens (PUL0089).